wnt3a (ZFIN:ZDB-GENE-001106-1)
Organism: Danio rerio
Type: Gene Ontology causal activity model

Annotated activities:
- wnt3a acts causally upstream of or within somitogenesis [mutant phenotype: PMID 15772132]
- wnt3a acts causally upstream of or within post-anal tail morphogenesis [genetic interaction: PMID 15772132]
- wnt3a acts causally upstream of or within anterior/posterior pattern specification [genetic interaction: PMID 15772132]
- wnt3a acts causally upstream of or within convergent extension [direct assay: PMID 17906624]
- wnt3a acts causally upstream of or within midbrain-hindbrain boundary development [genetic interaction: PMID 15147762]
- wnt3a acts causally upstream of or within embryonic pattern specification [genetic interaction: PMID 15366005]
- wnt3a acts causally upstream of or within thalamus development [genetic interaction: PMID 22475147]
- wnt3a acts causally upstream of or within mesoderm development [genetic interaction: PMID 15772132]
- wnt3a acts causally upstream of or within dorsal/ventral pattern formation [genetic interaction: PMID 15772132]
- wnt3a acts causally upstream of or within notochord development [mutant phenotype: PMID 15772132]
- wnt3a acts causally upstream of or within embryonic viscerocranium morphogenesis [genetic interaction: PMID 27243669]